RPL17: innate immunity interactions
Curated in InnateDB. Organism: Homo sapiens.

RNF2 interacts with RPL17 (physical association). anti bait coimmunoprecipitation, epithelial cell, prostate gland, PMID 24457600